Organism: Escherichia coli (strain ATCC 8739 / DSM 1576 / NBRC 3972 / NCIMB 8545 / WDCM 00012 / Crooks)

Sub-pathway: 5-amino-1-(5-phospho-D-ribosyl)imidazole from N(2)-formyl-N(1)-(5-phospho-D-ribosyl)glycinamide
Step 2 of 2: Phosphoribosylformylglycinamidine cyclo-ligase, gene purM (EcolC_1177), UniProt B1IWG1, EC 6.3.3.1
  2-formamido-N(1)-(5-O-phospho-beta-D-ribosyl)acetamidine + ATP = 5-amino-1-(5-phospho-beta-D-ribosyl)imidazole + ADP + phosphate + H(+) [RHEA:23032]
  Location: Cytoplasm
  Evidence for the pathway: by sequence model

Sub-pathway: 5-amino-1-(5-phospho-D-ribosyl)imidazole-4-carboxamide from 5-amino-1-(5-phospho-D-ribosyl)imidazole-4-carboxylate
Step 1 of 2: Phosphoribosylaminoimidazole-succinocarboxamide synthase, gene purC (EcolC_1200), UniProt B1IWI3, EC 6.3.2.6
  5-amino-1-(5-phospho-D-ribosyl)imidazole-4-carboxylate + L-aspartate + ATP = (2S)-2-[5-amino-1-(5-phospho-beta-D-ribosyl)imidazole-4-carboxamido]succinate + ADP + phosphate + 2 H(+) [RHEA:22628]
  Evidence for the pathway: by sequence model

Sub-pathway: 5-formamido-1-(5-phospho-D-ribosyl)imidazole-4-carboxamide from 5-amino-1-(5-phospho-D-ribosyl)imidazole-4-carboxamide (10-formyl THF route)
Step 1 of 1: Bifunctional purine biosynthesis protein PurH, gene purH (EcolC_4019), UniProt B1IUP1, EC 2.1.2.3, 3.5.4.10
  (6R)-10-formyltetrahydrofolate + 5-amino-1-(5-phospho-beta-D-ribosyl)imidazole-4-carboxamide = 5-formamido-1-(5-phospho-D-ribosyl)imidazole-4-carboxamide + (6S)-5,6,7,8-tetrahydrofolate [RHEA:22192]
  IMP + H2O = 5-formamido-1-(5-phospho-D-ribosyl)imidazole-4-carboxamide [RHEA:18445]
  Evidence for the pathway: by sequence model

Sub-pathway: IMP from 5-formamido-1-(5-phospho-D-ribosyl)imidazole-4-carboxamide
Step 1 of 1: Bifunctional purine biosynthesis protein PurH, gene purH (EcolC_4019), UniProt B1IUP1, EC 2.1.2.3, 3.5.4.10
  (6R)-10-formyltetrahydrofolate + 5-amino-1-(5-phospho-beta-D-ribosyl)imidazole-4-carboxamide = 5-formamido-1-(5-phospho-D-ribosyl)imidazole-4-carboxamide + (6S)-5,6,7,8-tetrahydrofolate [RHEA:22192]
  IMP + H2O = 5-formamido-1-(5-phospho-D-ribosyl)imidazole-4-carboxamide [RHEA:18445]
  Evidence for the pathway: by sequence model

Pathway: IMP biosynthesis via de novo pathway (purine metabolism) in Escherichia coli (strain ATCC 8739 / DSM 1576 / NBRC 3972 / NCIMB 8545 / WDCM 00012 / Crooks).
